Pathway figure: Summary of electrophysiological changes recorded after appetitive conditioning in Lymnaea
Paper: Cellular Traces of Behavioral Classical Conditioning Can Be Recorded at Several Specific Sites in a Simple Nervous System. Kevin Staras, et al. J Neurosci. 1999 Jan 1;19(1):347-357. PMC6782367, F6
Text mining of the figure suggests these Homo sapiens genes: SMG1, EEF1B2P2, BHLHE22, FLNA, GYPA, GYPB, GYPE

Caption: Summary of electrophysiological changes recorded after appetitive conditioning in Lymnaea. A, In control animals a lip touch activates early components of the mechanosensory pathway, which can be recorded as extracellular spikes on the CBCs (box 1). Putative sensory integrating neurons in the buccal ganglia () are thought to distribute weak synaptic inputs to many feeding neurons, including members of the interneuronal CPG network and identified motoneurons, such as B3. The synaptic response seen on the B3 after a lip touch consists of an EPSP (box 2). This, and the possible synaptic response on the CPG network are subthreshold. The lack of activation of the CPG by the touch input means that the pathways linking the CPG to the motoneuronal followers (indicated by dashed arrows) do not become activated, and, consequently, no rhythmic fictive feeding occurs. The CPG and the B3 in inactive state are shown as hollow circles. B, In conditioned animals, the lip touch evokes facilitated extracellularly recorded spike activity on the CBC (box 1). This may lead to an increased activation of putative sensory integrating neurons, which in turn, may contribute to the facilitated synaptic drive to both CPG and motoneurons, such as B3 (box 2, expanded time-base trace). Rhythmic activity in the CPG, triggered by the CS, provides synaptic drive to the motoneuronal network, and this leads to the patterned activity we observe after the touch-evoked EPSP on the B3 motoneuron in conditioned animals (box 2, bottom trace). The CPG and the B3 in activated state are shown as filled circles. Satiety will selectively suppress the expression of CPG response to touch without affecting the facilitated EPSP response in B3.
